Protein-trisulfide
KEGG compound C22834

Properties
* Formula: C7H9N3O3S3R2

Reactions
* Protein-trisulfide + NAD+ + 3 H2O <=> Protein dithiol + Sulfite + NADH + H+ (R00861, EC 1.8.1.22)
* Hydrogen sulfide + Protein dithiol + 2 p-Benzoquinone <=> Protein-trisulfide + 2 Hydroquinone (R13227, EC 1.8.5.10)

Pathways
* Sulfur metabolism (map00920)
* Metabolic pathways (map01100)
* Microbial metabolism in diverse environments (map01120)

Modules
* Dissimilatory sulfate reduction, sulfate => H2S (M00596)

Comment
* Generic compound in reaction hierarchy

Cross-references
* PubChem: 497620187
